Relations of Homo sapiens MTFR1L in Comparative Toxicogenomics Database, through Pathway Commons
Pathway Commons computed the links between genes from records about chemicals. Many just mean that two genes share a chemical or a treatment in the cited papers.

MTFR1L has its state changed by ABCC1 [PMID 12018890, 23052202, 26598702]; AQP9 [PMID 15336539, 16968895, 19100828, 23563754, 25953102, 26598702]; CSF3 [PMID 22940758, 26598702]; OGA; SLC2A1 [PMID 17064664, 26598702].
MTFR1L is affected by 4,4'-sulfonyldiphenol [PMID 34186270]; Arsenic Trioxide [PMID 26598702]; Bisphenol B [PMID 34186270]; FR900359 [PMID 37730182]; Resveratrol [PMID 23557933]; aristolochic acid A [PMID 33212167]; benzo[a]pyrene [PMID 27901495]; bisphenol A [PMID 34186270]; caffeine [PMID 35688186]; cyclosporin A [PMID 20106945]; doxorubicin [PMID 29803840]; enzyme inhibitor [PMID 23301498].